pyrimidine ribonucleosides salvage III

4 reactions in ModelSEED biochemistry, ordered through shared intermediates.

1. Cytidine ribohydrolase (rxn01541): H2O + Cytidine <=> D-Ribose + Cytosine. EC 3.2.2.3, 3.2.2.8; dG'0 -2.3 +/- 0.7 kcal/mol (eQuilibrator)
2. Cytosine aminohydrolase (rxn00717): H2O + H+ + Cytosine => NH3 + Uracil. EC 3.5.4.1; dG'0 -6.5 +/- 0.6 kcal/mol (eQuilibrator)
3. Cytidine ribohydrolase (rxn15306): H2O + Cytidine <=> Cytosine + beta-D-Ribofuranose. EC 3.2.2.-, 3.2.2.8; dG'0 -4.7 +/- 0.6 kcal/mol (eQuilibrator)
4. RXN0-361.c (rxn26065): H2O + Cytidine <=> Cytosine + RIBOSE. EC 3.2.2.-; dG'0 -4.2 +/- 0.6 kcal/mol (eQuilibrator)

Classes: Pyrimidine Ribonucleoside Degradation; Pyrimidine Nucleotide Degradation; Pyrimidine Nucleotide Salvage; Pyrimidine Nucleotide Biosynthesis; Nucleoside and Nucleotide Biosynthesis; Nucleoside and Nucleotide Degradation; Degradation/Utilization/Assimilation